MNXR152388: UDP-alpha-D-glucose:1,2-diacyl-3-O-(beta-D-glucopyranosyl)-sn-glycerol 6-glucosyltransferase

Reaction: UDP + H(+) + a 1,2-diacyl-3-O-(beta-D-Glc-(1->6)-beta-D-Glc)-sn-glycerol = UDP-alpha-D-glucose + a 1,2-diacyl-3-O-(beta-D-glucopyranosyl)-sn-glycerol
Mass and charge balanced.
Compounds:
- UDP (MNXM1102128; chebi:58223), C9H11N2O12P2, charge -3, SMILES O=C1C=CN([C@@H]2O[C@H](COP(=O)([O-])OP(=O)([O-])[O-])[C@@H](O)[C@H]2O)C(=O)N1
- H(+) (MNXM1; mnx:PROTON), H, charge 1, SMILES [H+]
- a 1,2-diacyl-3-O-(beta-D-Glc-(1->6)-beta-D-Glc)-sn-glycerol (MNXM732841; chebi:76264), C17H26O15*2, charge 0, SMILES [*]C(=O)OC[C@H](CO[C@@H]1O[C@H](CO[C@@H]2O[C@H](CO)[C@@H](O)[C@H](O)[C@H]2O)[C@@H](O)[C@H](O)[C@H]1O)OC([*])=O
- UDP-alpha-D-glucose (MNXM1364019; chebi:58885), C15H22N2O17P2, charge -2, SMILES O=C1C=CN([C@@H]2O[C@H](COP(=O)([O-])OP(=O)([O-])O[C@H]3O[C@H](CO)[C@@H](O)[C@H](O)[C@H]3O)[C@@H](O)[C@H]2O)C(=O)N1
- a 1,2-diacyl-3-O-(beta-D-glucopyranosyl)-sn-glycerol (MNXM726129; chebi:75799), C11H16O10*2, charge 0, SMILES [*]C(=O)OC[C@H](CO[C@@H]1O[C@H](CO)[C@@H](O)[C@H](O)[C@H]1O)OC([*])=O
EC numbers: 2.4.1.315 (diglucosyl diacylglycerol synthase (1,6-linking))

The same reaction in each source database:
- KEGG R04377 (UDP-alpha-D-glucose:1,2-diacyl-3-O-(beta-D-glucopyranosyl)-sn-glycerol 6-glucosyltransferase): 3-D-Glucosyl-1,2-diacylglycerol + UDP-glucose <=> Diglucosyldiacylglycerol + UDP
- Rhea 39031: a 1,2-diacyl-3-O-(beta-D-glucopyranosyl)-sn-glycerol + UDP-alpha-D-glucose = a 1,2-diacyl-3-O-(beta-D-Glc-(1->6)-beta-D-Glc)-sn-glycerol + UDP + H(+)
